Organism: Homo sapiens
Source: CORUM
Cell line: in vitro
Purification: molecular sieving; blue native page
Reference: PMID 24947669

Subunits (1):
- TH (tyrosine hydroxylase): Tyrosine 3-monooxygenase; 4 copies

Complex: TH homotetramer
Tyrosine hydroxylase (TH) is a tetrahydrobiopterin-dependent enzyme that catalyzes the conversion of L-tyrosine to L-DOPA. This is the rate-limiting reaction in the synthesis of dopamine. In this study, the type 1 isoform of TH was used.
Functions: dopamine biosynthetic process
